Aldrin
Labeo, Comparative Toxicogenomics Database, MeSH D000452

Aldrin results in increased expression of protein:
- GPT (PMID 16334280)
